Text mining of the figure suggests these Homo sapiens genes: PIK3CA, PIK3CB, PIK3CD, PIK3CG, PIK3R3, PIK3R4, PIK3R5, PIK3R6, PIK3R1, PIK3R2, GHR, SHC1, SHC2, SHC3, SHC4, JAK2, IARS1, IRS1, IRS2, IRS4, MAPK1, MAPK3, MAPK11, MAPK12, MAPK13, MAPK14, MAPK8, MAPK9, MAPK10, SOAT1, STAT1, STAT2, STAT3, STAT4, STAT6, STAT5A, STAT5B

Caption: The full-length GH receptor (flGHR) vs. deletion of exon 3 GH receptor (d3GHR) signaling pathways. The sensitivity of the intracellular JAK-STAT pathway to growth hormone is increased in the absence of exon 3, which raises the transcription of GH target genes in comparison to that of the flGHR isoform (created using https://www.biorender.com) (accessed on 27 July 2023).
Paper: The Exon 3-Deleted Growth Hormone Receptor (d3GHR) Polymorphism—A Favorable Backdoor Mechanism for the GHR Function. Ghadeer Falah, et al. Int J Mol Sci. 2023 Sep;24(18):13908. PMC10531306, F3
Pathway figure: Exon 3-Deleted Growth Hormone Receptor (d3GHR) Polymorphism—A Favorable Backdoor Mechanism for the GHR Function
